One subsystem of iIS312, a genome-scale metabolic model of Trypanosoma cruzi Dm28c: 1 reaction and 1 gene.

1. Deoxyribokinase, EC 2.7.1.15
   ATP C10H12N5O13P3 + Deoxyribose <-> 2-Deoxy-D-ribose 5-phosphate + ADP C10H12N5O10P2 + H+  (cytosol)
   Genes: TCDM_01953

Subsystem: *Pentose Phosphate Pathway